Malonyl-CoA biosynthesis in Synechococcus sp. (strain CC9902)

Class: Lipid metabolism

Sub-pathway: malonyl-CoA from acetyl-CoA
Step 1 of 1: Acetyl-coenzyme A carboxylase carboxyl transferase subunit alpha, gene accA (Syncc9902_1633), UniProt Q3AV54, EC 2.1.3.15
  N(6)-carboxybiotinyl-L-lysyl-[protein] + acetyl-CoA = N(6)-biotinyl-L-lysyl-[protein] + malonyl-CoA [RHEA:54728]
  Location: Cytoplasm
  Evidence for the pathway: by sequence model
Step 1 of 1: Acetyl-coenzyme A carboxylase carboxyl transferase subunit beta, gene accD (Syncc9902_0793), UniProt Q3AYR8, EC 2.1.3.15
  N(6)-carboxybiotinyl-L-lysyl-[protein] + acetyl-CoA = N(6)-biotinyl-L-lysyl-[protein] + malonyl-CoA [RHEA:54728]
  Cofactors: Zn(2+)
  Location: Cytoplasm
  Evidence for the pathway: by sequence model
